Relations of Homo sapiens MRPL47 in Comparative Toxicogenomics Database, through Pathway Commons
Gene-to-gene relations here were derived automatically, often by joining two papers through a shared chemical. They need not mean that one gene acts on the other.

MRPL47 has its expression controlled by PSME4 [PMID 32368861].
MRPL47 has its state changed by AQP7 [PMID 11972053, 32406909]; AQP9 [PMID 11972053, 19341753, 32406909]; AS3MT [PMID 28537708, 32406909]; CTSL [PMID 23968587, 32406909]; GSTO1 [PMID 16930657, 32406909]; PNP [PMID 12928150, 19248796, 32406909]; SLCO1B1 [PMID 16479312, 32406909].
MRPL47 is affected by 4,4'-sulfonyldiphenol [PMID 31945527, 34186270]; CGP 52608 [PMID 28238834]; Lactic Acid [PMID 30851411]; N(alpha)-methyl-L-tryptophan [PMID 31054353]; Resveratrol [PMID 23557933]; acrylamide [PMID 32763439]; arsenite(3-) [PMID 32406909]; bisphenol A [PMID 25181051, 29275510]; cylindrospermopsin [PMID 24921660]; dicrotophos [PMID 28302478]; diuron [PMID 35967413]; ivermectin [PMID 32959892]; lead(0) [PMID 28903495]; lipopolysaccharide [PMID 31059760]; lithium chloride [PMID 15711924]; paracetamol [PMID 31059760]; quercetin [PMID 21632981]; ribonucleotide; urethane [PMID 28818685].
MRPL47 is in a complex with G3BP1; RORA.